Pathway figure: Direct uptake of sphingosine-1-phosphate independent of phospholipid phosphatases
Paper: Direct uptake of sphingosine-1-phosphate independent of phospholipid phosphatases. Hirotaka Goto, et al. J Biol Chem. 2021 Jan-Jun;296:100605. PMC8093947, F1

Caption: S1P metabolic pathway. The phosphate (P) group of S1P is illustrated in red, and lipids containing red P can be radiolabeled by [32P]S1P. S1P transported directly into cells is dephosphorylated by S1P phosphatases or cleaved by S1P lyase. The former reaction produces Sph, and the latter reaction produces trans-2-hexadecenal and phosphoethanolamine. Sph is metabolized to complex sphingolipids via ceramide. Trans-2-hexadecenal is metabolized to palmitoyl-CoA via trans-2-hexadecenoic acid and trans-2-hexadecenoyl-CoA and then subjected to lipid synthesis (mainly glycerolipids) or β-oxidation. Phosphoethanolamine is metabolized to PE via CDP-ethanolamine. PE can be converted to PS through a base-exchange reaction, and a fraction of the PS generated is further converted to PC through another base-exchange reaction. Alternatively, PE can be metabolized to PC by receiving three methyl groups, a reaction that occurs in the liver (). A fraction of PC is used in a sphingomyelin-producing reaction, where phosphocholine is transferred to ceramide (). Some of the PE and PC are degraded by phospholipase D to PA. Most extracellular S1P is dephosphorylated by PLPPs, generating Pi and Sph. Sph is rapidly imported into cells and metabolized to ceramides and then further to complex sphingolipids. After being transported into cells, Pi is converted to ATP, and then to phosphoethanolamine, phosphocholine, or glycerol 3-phosphate, followed by metabolism to glycerophospholipids. Cho, choline; CHO, aldehyde group; DG, diacylglycerol; Etn, ethanolamine; G3P, glycerol 3-phosphate; LPA, lysophosphatidic acid; Me, methyl group; PA, phosphatidic acid; PC, phosphatidylcholine; P-Cho, phosphocholine; PE, phosphatidylethanolamine; P-Etn, phosphoethanolamine; Pi, orthophosphoric acid; PI, phosphatidylinositol; PLPP, phospholipid phosphatase; PS, phosphatidylserine; R, polar group; S1P, sphingosine-1-phosphate; Sph, sphingosine.
